ALYREF: innate immunity interactions
Curated in InnateDB. Organism: Homo sapiens.

- GRK5 physically associates with ALYREF (physical association). pull down, epithelial cell, breast adenocarcinoma cell line, PMID 22952844
- RNF2 (RING1B) physically associates with ALYREF (physical association). anti bait coimmunoprecipitation, epithelial cell, prostate gland, PMID 24457600